Text mining of the figure suggests these Homo sapiens genes: IL33, TAM, STAT3, CARD9, NLRP3

Caption: The tumor-associated-mycobiome mechanisms involved in triggering oncogenesis and cancer development. (a) Fungal-derived metabolites, such as aflatoxins and acetaldehyde, can directly damage DNA, hinder DNA repair, and induce epigenetic disorders, leading to gene mutations and carcinogenesis. (b) Fungi can exist in TME, interact with immune and cancer cells, and induce an immunosuppressive microenvironment. For example, pathogenic fungi A. fumigatus and C. albicans activate MDSCs function dependent on the Dectin-1/IL-1β signaling axis. MDSCs inhibit the activity of cytotoxic T lymphocytes and the accumulation of PD-1 CD8 T cells through multiple mechanisms. (c) Fungi are recognized by innate immune cells and induce cytokine production through the CARD9/NF-κB, CARD9/ERK, and Dectin-3/JAK-STAT pathways, leading to chronic inflammation and promoting tumor progression. (d) Fungi can also promote cancer progression through the complement system. For example, MBL binds Malassezia in pancreatic cancer to activate the complement cascade reaction. (e) Fungal metabolites, such as candidalysin, nitrosamines, and acetaldehyde, can trigger cancer cell invasion and metastasis. (f) Fungi can form biofilms on mucosal surfaces. (g) Bacteria and fungi can interact in several ways, including physical interactions by direct contact, chemical interactions, environmental modifications, metabolic by-products, and alterations in host responses
Paper: The mycobiome in human cancer: analytical challenges, molecular mechanisms, and therapeutic implications. Ting Ding, et al. Mol Cancer. 2025;24(NA). PMC11734361, F3
Pathway figure: Tumor-associated-mycobiome mechanisms involved in triggering oncogenesis and cancer development
